Pathway figure: Combination therapy for miR-21i and TMZ
Paper: Recent Advances in Preclinical Research Using PAMAM Dendrimers for Cancer Gene Therapy. Piotr Tarach, et al. Int J Mol Sci. 2021 Mar;22(6):2912. PMC7999260, F3
Candidate Homo sapiens genes, from OCR of the figure and alias matching: MIR21, PTEN, STAT3, BCL2

Caption: Mechanism of combination therapy for miR-21i and TMZ. miR-21i was delivered by PAMAM into the cells and coordinated with miR-21, leading to inactivation of miR-21. For LN229 cells (PTEN-wild), the inactivation of miR-21, which is inhibited by the simultaneous miR-21i and TMZ treatment, targets and reduces the expression of PTEN, blocks the PI3K-pAKT pathway, induces an increase in apoptosis, and leads to synergistic antiproliferative activity. For U251 (PTEN mutant) and U87 (PTEN-lost) cell lines with high STAT3 expression, the synergistic effect was achieved by sequence treatment of the two drugs. Reprinted with permission from [], copyright (2021) American Chemical Society.
